Activate, leukocyte
Key event 1379, AOP-Wiki

Level of organisation: Cellular
Upstream events: Increase, leukocyte adherence
Downstream events: Activated, gastric ulcer formation

Part of:
- Gastric ulcer formation (AOP 217, as key event)